References for The MHC II Receptor (MHC2R) Family (TC 9.A.75)

Dijkstra, J.M. and T. Yamaguchi. (2019). Ancient features of the MHC class II presentation pathway, and a model for the possible origin of MHC molecules. Immunogenetics 71: 233-249.
Harvey, I.B., X. Wang, and D.H. Fremont. (2019). Molluscum contagiosum virus MC80 sabotages MHC-I antigen presentation by targeting tapasin for ER-associated degradation. PLoS Pathog 15: e1007711.
Henderson, K.N., J.A. Tye-Din, H.H. Reid, Z. Chen, N.A. Borg, T. Beissbarth, A. Tatham, S.I. Mannering, A.W. Purcell, N.L. Dudek, D.A. van Heel, J. McCluskey, J. Rossjohn, and R.P. Anderson. (2007). A structural and immunological basis for the role of human leukocyte antigen DQ8 in celiac disease. Immunity 27: 23-34.
Jiang, J., K. Natarajan, and D.H. Margulies. (2019). MHC Molecules, T cell Receptors, Natural Killer Cell Receptors, and Viral Immunoevasins-Key Elements of Adaptive and Innate Immunity. Adv Exp Med Biol 1172: 21-62.
Jurewicz, M.M. and L.J. Stern. (2019). Class II MHC antigen processing in immune tolerance and inflammation. Immunogenetics 71: 171-187.
Kim, C.Y., H. Quarsten, E. Bergseng, C. Khosla, and L.M. Sollid. (2004). Structural basis for HLA-DQ2-mediated presentation of gluten epitopes in celiac disease. Proc. Natl. Acad. Sci. USA 101: 4175-4179.
Lee, K.H., K.W. Wucherpfennig, and D.C. Wiley. (2001). Structure of a human insulin peptide-HLA-DQ8 complex and susceptibility to type 1 diabetes. Nat Immunol 2: 501-507.
Peng, F., H. Zhang, X. He, and Z. Song. (2023). Early flora colonization affects intestinal immunoglobulin G uptake in piglets, which may be mediated by NF-κB-FcRn pathway. Front Microbiol 14: 1136513.
Petersen, J.L., H.D. Hickman-Miller, M.M. McIlhaney, S.E. Vargas, A.W. Purcell, W.H. Hildebrand, and J.C. Solheim. (2005). A charged amino acid residue in the transmembrane/cytoplasmic region of tapasin influences MHC class I assembly and maturation. J Immunol 174: 962-969.
Sadegh-Nasseri, S., M. Chen, K. Narayan, and M. Bouvier. (2008). The convergent roles of tapasin and HLA-DM in antigen presentation. Trends Immunol 29: 141-147.
Salnikov, E.S., C. Aisenbrey, B. Pokrandt, B. Brügger, and B. Bechinger. (2019). Structure, Topology, and Dynamics of Membrane-Inserted Polypeptides and Lipids by Solid-State NMR Spectroscopy: Investigations of the Transmembrane Domains of the DQ Beta-1 Subunit of the MHC II Receptor and of the COP I Protein p24. Front Mol Biosci 6: 83.
Santambrogio, L., S.J. Berendam, and V.H. Engelhard. (2019). The Antigen Processing and Presentation Machinery in Lymphatic Endothelial Cells. Front Immunol 10: 1033.
Saunders, P.M. and P. van Endert. (2011). Running the gauntlet: from peptide generation to antigen presentation by MHC class I. Tissue Antigens 78: 161-170.
Siebold, C., B.E. Hansen, J.R. Wyer, K. Harlos, R.E. Esnouf, A. Svejgaard, J.I. Bell, J.L. Strominger, E.Y. Jones, and L. Fugger. (2004). Crystal structure of HLA-DQ0602 that protects against type 1 diabetes and confers strong susceptibility to narcolepsy. Proc. Natl. Acad. Sci. USA 101: 1999-2004.
Wosen, J.E., D. Mukhopadhyay, C. Macaubas, and E.D. Mellins. (2018). Epithelial MHC Class II Expression and Its Role in Antigen Presentation in the Gastrointestinal and Respiratory Tracts. Front Immunol 9: 2144.